SIRT signaling pathway by active ingredients in goji berries
The Medicinal Species of the Lycium Genus (Goji Berries) in East Asia: A Review of Its Effect on Cell Signal Transduction Pathways. Chenyu Jiang, et al. Plants (Basel). 2024 Jun;13(11). PMC11174690, F5

Regulation of SIRT signaling pathway by active ingredients in goji berries. CPT-1α: Carnitine palmitoyltransferase 1A

Text mining of the figure suggests these Homo sapiens genes: CPT1A, TFAM, FAS, SIRT1, NRF1, SIRT3, FOXO1
